A scheme of functional annotation for transcripts in the 16 types of profiles (for discussion)
The Cortical and Striatal Gene Expression Profile of 100 Hz Electroacupuncture Treatment in 6-Hydroxydopamine-Induced Parkinson's Disease Model. Li-Rong Huo, et al. Evid Based Complement Alternat Med. 2012;2012:908439. PMC3272844, F6

A scheme of functional annotation for transcripts in the 16 types of profiles (for discussion). There were 16 types of profiles for the differential transcripts in the three experimental groups of the cortex or lesion-lateral STR (control, model, and EA group). These profiles can be mainly divided into 5 subgroups after 100 Hz EA treatment (). Here, the schematic summarizes the related major functional categories of the transcripts regulated in 16 types profiles (Tables S2–8). Red represents the functional annotation for the upregulated transcripts. Green represents the functional annotation for the downregulated transcripts. Blue represents the functional annotation for the transcripts that returned the levels of gene expression to control values. *This box includes olfactory receptor activity, detection of chemical stimulus involved in sensory perception of smell, G-protein coupled receptor protein signaling pathway, cell surface receptor linked signal transduction, cognition or neurological system process, and sensory perception (Table S2).

Automatic matches of the figure's words to Homo sapiens gene names (unchecked): EGF, STATH, LONP1, ERVK-8, ERVK-10, ERVK-9, ERVK-21, ERVK-18, ERVK-25, ERVK-24, ERVK-19
